Target: TEDDM1
Organism: Homo sapiens
Identifier: Q5T9Z0
Protein name: Transmembrane epididymal protein 1

Regulation collected from pathway and interaction resources:
1. AR (Androgen receptor) regulates transcription of TEDDM1 [HTRIdb; PMID 20610535]

Intercellular roles and location: transmembrane